TSH

Organism: Homo sapiens
Source: NetPath (Pathway Commons 12)

Steps (the source gives no order; links and order are inferred where one step's product is used by another):

(1) Transport
Moves between compartments (not named in the source): CDK4
PMID: 9508775, 10712520
Followed by: step 2

(2) Phosphorylation
Reaction: CDK4 => CDK4 {phosphorylated} [Nucleus]

(3) Binding
Participants: CGA, TSHB
PMID: 9267761, 3398850, 6267989

(4) Transport
Moves between compartments (not named in the source): PDPK1
PMID: 12668683

(5) Binding
Participants: CANX, TSHR
PMID: 12383251

(6) Binding
Participants: TSHB:CGA [plasma membrane], TSHR
Where:
  TSHB:CGA = complex of TSHB, CGA
PMID: 19386596, 18606720, 20181794, 12960016, 15650352, 6138364, 8626810

(7) Transport
Moves between compartments (not named in the source): APEX1
PMID: 12173070, 10828831

(8) Transport
Moves between compartments (not named in the source): PRKCA
PMID: 12442901

(9) Transport
Moves between compartments (not named in the source): PRKCZ
PMID: 10913934

(10) Binding
Participants: TSHR, GNAI3
PMID: 9099903, 8552586, 17891229

(11) Binding
Participants: GNAI1, TSHR
PMID: 9099903, 8552586, 17891229

(12) Binding
Participants: GNAI2, TSHR
PMID: 9099903, 8552586, 17891229

(13) Binding
Participants: GNAO1, TSHR
PMID: 9099903, 8552586, 17891229

(14) Binding
Participants: HRAS, PIK3CA
PMID: 11313862

(15) Binding
Participants: HRAS, PIK3R1:PIK3R2 [cytoplasm]
Where:
  PIK3R1:PIK3R2 = complex of PIK3R1, PIK3R2
PMID: 11313862

(16) Binding
Participants: HRAS, RALGDS
PMID: 11313862, 9038168

(17) Transport
Moves between compartments (not named in the source): CREB1
PMID: 9247115, 10650954

(18) Binding
Participants: TSHR, GNAQ
PMID: 9099903, 8552586, 17891229

(19) Transport
Moves between compartments (not named in the source): CDK2
PMID: 10712520

(20) Transport
Moves between compartments (not named in the source): RELA
PMID: 15637292

(21) Binding
Participants: GNA13, TSHR
PMID: 9099903, 8552586, 17891229

(22) Binding
Participants: GNA12, TSHR
PMID: 9099903, 8552586, 17891229

(23) Binding
Participants: CCNE1, CDK2
PMID: 10913934, 10809788

(24) Binding
Participants: TSHR, KCNIP3
PMID: 19299442

(25) Binding
Participants: TSHR, CALR
PMID: 12383251

(26) Binding
Participants: TSHR, HSPA5
PMID: 12383251

(27) Binding
Participants: IRS2, SHC1
PMID: 15705774

(28) Binding
Participants: RAF1, HRAS
PMID: 11313862

(29) Binding
Participants: CCND3, CDKN1B:CDK4 [cytoplasm]
Where:
  CDKN1B:CDK4 = complex of CDKN1B, CDK4
PMID: 14597415

(30) Binding
Participants: CDKN1B, CDK4
PMID: 14597415, 16294008

(31) Binding
Participants: SCRIB, TSHR
PMID: 15775968

(32) Transport
Moves between compartments (not named in the source): CTSB
PMID: 12108542

(33) Binding
Participants: PRKACA, NFKBIA
PMID: 15637292

(34) Binding
Participants: PIK3CA, PIK3R2:PIK3R1
Where:
  PIK3R2:PIK3R1 = complex of PIK3R2, PIK3R1
PMID: 11313862

(35) Binding
Participants: CCND3, CDK4
PMID: 9508775

(36) Transport
Moves between compartments (not named in the source): LEP
PMID: 12525244

(37) Binding
Participants: IGF1R, TSHR
PMID: 18768899

(38) Binding
Participants: PIK3R1, TSHR
PMID: 11588145, 12668683, 15062572

(39) Binding
Participants: GNA11, TSHR
PMID: 9099903, 8552586, 17891229

(40) Binding
Participants: SLC16A1, BSG
PMID: 14607782

(41) Transport
Moves between compartments (not named in the source): RHOA
PMID: 10809788, 11000525, 12442901

(42) Transport
Moves between compartments (not named in the source): ARF1
PMID: 11000525

(43) Transport
Moves between compartments (not named in the source): SLC2A1
PMID: 11089547

(44) Transport
Moves between compartments (not named in the source): MAPK1
PMID: 11443739

(45) Transport
Moves between compartments (not named in the source): MAPK3
PMID: 11443739

(46) Binding
Participants: CDK2, CDKN1B
PMID: 10809788

(47) Binding
Participants: ATP1A1, TSHR
PMID: 19466745

(48) Binding
Participants: HSPA8, CDKN1B
PMID: 10198213

(49) Binding
Participants: PRKACA, NFKBIB
PMID: 15637292

(50) Binding
Participants: JAK1, SOCS3
PMID: 10707961

(51) Binding
Participants: JAK1, SOCS1
PMID: 10707961

(52) Binding
Participants: GNAS, TSHR
PMID: 9099903, 8552586, 17891229

(53) Transport
Moves between compartments (not named in the source): CCND3
PMID: 9508775, 10712520

(54) Binding
Participants: JAK2, TSHR
PMID: 10809230

(55) Binding
Participants: JAK1, TSHR
PMID: 10809230

(56) Binding
Participants: STAT3, TSHR
PMID: 10809230

(57) Binding
Participants: PIK3R1, PIK3CA
PMID: 11313862

(58) Phosphorylation
Reaction: STAT1 => STAT1 {phosphorylated} [cytoplasm]

(59) Phosphorylation
Reaction: RPS6KB1 => RPS6KB1 {phosphorylated} [cytoplasm]

(60) Phosphorylation
Reaction: JAK1 => JAK1 {phosphorylated} [cytoplasm]

(61) Phosphorylation
Reaction: VASP => VASP {O-phospho-L-serine at 157} [cytoplasm]

(62) Phosphorylation
Reaction: AKT1S1 => AKT1S1 {O-phospho-L-threonine at 246}

(63) Phosphorylation
Reaction: HMGN2 => HMGN2 {phosphorylated}

(64) Phosphorylation
Reaction: PTK2 => PTK2 {phosphorylated}

(65) Phosphorylation
Reaction: MAP2K6 => MAP2K6 {phosphorylated} [cytoplasm]

(66) Phosphorylation
Reaction: CREB1 => CREB1 {O-phospho-L-serine at 133} [cytoplasm]

(67) Phosphorylation
Reaction: RAP1GAP => RAP1GAP {phosphorylated} [cytoplasm]

(68) Phosphorylation
Reaction: CREM => CREM {phosphorylated}

(69) Phosphorylation
Reaction: PDE4D => PDE4D {phosphorylated} [cytoplasm]

(70) Phosphorylation
Reaction: CDK2 => CDK2 {phosphorylated}

(71) Phosphorylation
Reaction: ATF2 => ATF2 {phosphorylated} [cytoplasm]
Catalysed by: MAPK14
PMID: 11006268

(72) Phosphorylation
Reaction: RPS6KA1 => RPS6KA1 {phosphorylated} [cytoplasm]

(73) Phosphorylation
Reaction: RB1 => RB1 {phosphorylated} [Nucleus]
Catalysed by: CCND3:CDK4 [Nucleus]
Where:
  CCND3:CDK4 = complex of CCND3, CDK4
PMID: 9508775, 14597415, 10712520, 10809788

(74) Phosphorylation
Reaction: PIK3R1 => PIK3R1 {phosphorylated} [cytoplasm]

(75) Phosphorylation
Reaction: MAP2K3 => MAP2K3 {phosphorylated} [cytoplasm]

(76) Phosphorylation
Reaction: SRC => SRC {phosphorylated} [cytoplasm]
Catalysed by: SRC
PMID: 20133453

(77) Phosphorylation
Reaction: MAP2K1 => MAP2K1 {phosphorylated} [cytoplasm]

(78) Phosphorylation
Reaction: AKT1 => AKT1 {phosphorylated} [cytoplasm]

(79) Phosphorylation
Reaction: MAPK3 => MAPK3 {phosphorylated} [cytoplasm]

(80) Proteolytic cleavage
Reaction: RAP1GAP => RAP1GAP [cytoplasm]

(81) Phosphorylation
Reaction: STAT3 => STAT3 {O4'-phospho-L-tyrosine at 705, O-phospho-L-serine at 727} [cytoplasm]

(82) Phosphorylation
Reaction: HMGN1 => HMGN1 {phosphorylated}

(83) Phosphorylation
Reaction: MAPK14 => MAPK14 {phosphorylated} [cytoplasm]

(84) Phosphorylation
Reaction: MTOR => MTOR {O-phospho-L-serine at 2448} [cytoplasm]

(85) Phosphorylation
Reaction: PPP1R1B => PPP1R1B {O-phospho-L-threonine at 34}

(86) Phosphorylation
Reaction: EIF4EBP1 => EIF4EBP1 {O-phospho-L-threonine at 46, O-phospho-L-serine at 65, O-phospho-L-threonine at 37}

(87) Phosphorylation
Reaction: ANXA1 => ANXA1 {phosphorylated}

(88) Phosphorylation
Reaction: PDPK1 => PDPK1 {phosphorylated} [cytoplasm]

(89) Phosphorylation
Reaction: RB1 => RB1 {phosphorylated}

(90) Phosphorylation
Reaction: IKBKB => IKBKB {phosphorylated}

(91)
Reaction: TG => TG {glycosylated residue}

(92) Phosphorylation
Reaction: PTK2 => PTK2 {O4'-phospho-L-tyrosine at 576, O4'-phospho-L-tyrosine at 397, O4'-phospho-L-tyrosine at 407}
Catalysed by: PTK2
PMID: 20133453

(93) Phosphorylation
Reaction: JAK2 => JAK2 {phosphorylated} [cytoplasm]

(94) Phosphorylation
Reaction: MAPK1 => MAPK1 {phosphorylated} [cytoplasm]

(95) Phosphorylation
Reaction: RPS6 => RPS6 {phosphorylated} [cytoplasm]
Catalysed by: RPS6KB1
PMID: 10912999, 12668683, 20392814, 12225969, 9528986, 14660640

Participating genes (82): AKT1, AKT1S1, ANXA1, APEX1, ARF1, ATF2, ATP1A1, BSG, CALR, CANX, CCND3, CCNE1, CDK2, CDK4, CDKN1B, CGA, CREB1, CREM, CTSB, EIF4EBP1, GNA11, GNA12, GNA13, GNAI1, GNAI2, GNAI3, GNAO1, GNAQ, GNAS, HMGN1, HMGN2, HRAS, HSPA5, HSPA8, IGF1R, IKBKB, IRS2, JAK1, JAK2, KCNIP3, LEP, MAP2K1, MAP2K3, MAP2K6, MAPK1, MAPK14, MAPK3, MTOR, NFKBIA, NFKBIB, PDE4D, PDPK1, PIK3CA, PIK3R1, PIK3R2, PPP1R1B, PRKACA, PRKCA, PRKCZ, PTK2, RAF1, RALGDS, RAP1GAP, RB1, RELA, RHOA, RPS6, RPS6KA1, RPS6KB1, SCRIB, SHC1, SLC16A1, SLC2A1, SOCS1, SOCS3, SRC, STAT1, STAT3, TG, TSHB, TSHR, VASP